protective electron sinks in the thylakoid membrane (PSII to PTOX)

Organisms with evidence: Synechococcus elongatus PCC 7942 = FACHB-805, Synechocystis sp. PCC 6803 substr. Kazusa, Chlamydomonas reinhardtii, Arabidopsis thaliana
Source: MetaCyc
The source copy stores no step order; order and directions below are inferred from shared metabolites.

Steps:
1. hν + 2 plastoquinone + 4 H+ [out] + 2 H2O => 2 plastoquinol + 4 H+ + oxygen (EC 1.10.3.9; PSII-RXN)
   enzyme: photosystem II [Synechococcus elongatus], encoded by psbA1 (Synpcc7942_0424) + psbD1 (Synpcc7942_0655) + psbE (Synpcc7942_1177) + psbF (Synpcc7942_1176) + psbB (Synpcc7942_0697) + psbC (Synpcc7942_0656) + psbH (Synpcc7942_0225) + psbM (Synpcc7942_0699) + psbN (Synpcc7942_0224) + psbO (Synpcc7942_0294) + psbT (Synpcc7942_0696) + psbU (Synpcc7942_1882) + psbI (Synpcc7942_1705) + psbJ (Synpcc7942_1174) + psbK (Synpcc7942_0456) + psbL (Synpcc7942_1175) + psbV (Synpcc7942_2010) + psbX (Synpcc7942_2016)
   enzyme: photosystem II [Synechocystis sp. PCC 6803 substr. Kazusa], encoded by psbX (sml0002) + psb28 (sll1398) + psbV (sll0258) + psbU (sll1194) + psbO (sll0427) + psbN (smr0009) + psbM (sml0003) + psbL (smr0007) + psbK (sml0005) + psbJ (smr0008) + psbI (sml0001) + psbH (ssl2598) + psbC (sll0851) + psbB (slr0906) + psbA1 (slr1181) + psbD (sll0849); cofactors: Fe2+, Ca2+
   enzyme: photosystem II [Chlamydomonas reinhardtii], encoded by Lhcb4 (Q93WD2) + PSBO (P12853) + PSBQ (P12852) + psbT (P37256) + psbM (P92277) + psbL (P32974) + psbJ (O19930) + psbH (P22666) + psbA (P07753) + psbD (P06007) + psbE (P48268) + psbB (P37255) + psbC (P10898) + psbK (P18263) + psbW (Q9SPI9) + psbZ (P92276)
   enzyme: photosystem II [Arabidopsis thaliana], encoded by PSBS (At1g44575) + PSBQ1 (At4g21280) + PPD1 (At4g15510) + PPD3 (At1g76450) + PPD4 (At1g77090) + PPD5 (At5g11450) + PPD6 (At3g56650) + psbI (AtCg00080) + psbH (AtCg00710) + psbE (AtCg00580) + psbC (AtCg00280) + psbB (AtCg00680) + PSBO1 (At5g66570) + PSBR (At1g79040) + PSBY (At1g67740) + ALB3 (At2g28800) + PSBW (At2g30570) + psbD (AtCg00270) + psbA (AtCg00020)
   follows step 2
2. 2 plastoquinol + oxygen + 4 H+ => 2 plastoquinone + 4 H+ [out] + 2 H2O (EC 1.1.3.-; RXN1YI0-15)
   enzyme: plastoquinol terminal oxidase, gene not recorded

Genes (38): psbA1, psbD1, psbE, psbF, psbB, psbC, psbH, psbM, psbN, psbO, psbT, psbU, psbI, psbJ, psbK, psbL, psbV, psbX, psb28, psbD, Lhcb4, PSBO, PSBQ, psbA, psbW, psbZ, PSBS, PSBQ1, PPD1, PPD3, PPD4, PPD5, PPD6, PSBO1, PSBR, PSBY, ALB3, PSBW

Identifier: PWY1YI0-7
Pathway class: Electron Transfer Chains
Expected taxonomic range: Cyanobacteriota
